Reaction: a metarhodopsin II (MNXM12240) + H(+) (MNXM1) + H2O (WATER) = all-trans-retinal (MNXM1364167) + Aporhodopsins (MNXM726499)
Mass and charge balanced.

The same reaction in each source database:
- ModelSEED: H2O + Metarhodopsins-II = Retinal + Aporhodopsins

Names: RXN-12553.c

Source identifiers: ModelSEED rxn22995
MetaNetX MNXR176447
